Glycine N-acyltransferase-like protein 2 (gene GLYATL2, UniProt Q8WU03, HMDBP07351, locus 11q12.1); also called Acyl-CoA:glycine N-acyltransferase-like protein 2

Organism: Homo sapiens
Type: enzyme
EC: 2.3.1.13
Location: Mitochondrion
General function: Involved in glycine N-acyltransferase activity
Specific function: Mitochondrial acyltransferase which transfers the acyl group to the N-terminus of glycine. Conjugates numerous substrates, such as arachidonoyl-CoA and saturated medium and long-chain acyl-CoAs ranging from chain-length C8:0-CoA to C18:0-CoA, to form a variety of N-acylglycines. Shows a preference for monounsaturated fatty acid oleoyl-CoA (C18:1-CoA) as an acyl donor. Does not exhibit any activity toward C22:6-CoA and chenodeoxycholoyl-CoA, nor toward serine or alanine.
Domains: Gly_acyl_tr_C (PF08444), Gly_acyl_tr_N (PF06021)

Reactions
Acyl-CoA+Glycine = Coenzyme A+N-acylglycine (experimental data)

Associated metabolites
3a,7b,12a-Trihydroxyoxocholanyl-Glycine; 2-Methylbutyrylglycine; 2-Furoylglycine; 3-Methylcrotonylglycine; Deoxycholic acid glycine conjugate; Chenodeoxycholic acid glycine conjugate; Isovalerylglycine; Lithocholic acid glycine conjugate; Hexanoylglycine; Isobutyrylglycine; Hydroxyphenylacetylglycine; Propionylglycine; N-Butyrylglycine; Phenylacetylglycine; Capryloylglycine; Phenylpropionylglycine; Vinylacetylglycine; Valerylglycine; Suberylglycine; Tiglylglycine; N-Acryloylglycine; 3-Phenylpropionylglycine; N-[(3a,5b,7b)-7-hydroxy-24-oxo-3-(sulfooxy)cholan-24-yl]-Glycine; N-[(3a,5b,7a)-3-hydroxy-24-oxo-7-(sulfooxy)cholan-24-yl]-Glycine; Sulfolithocholylglycine; N-[(3a,5b,7a,12a)-3,12-dihydroxy-24-oxo-7-(sulfooxy)cholan-24-yl]-Glycine; N-[(3a,5b,7a,12a)-3,7-dihydroxy-24-oxo-12-(sulfooxy)cholan-24-yl]-Glycine; Glycocholic acid; Glycoursodeoxycholic acid; Salicyluric acid; Hippuric acid; Methyl hippurate; 4-Aminohippuric acid; 3-Hydroxyhippuric acid; Nicotinuric acid; Glutarylglycine; Glycine (PMID 17139284, 17016423); Palmityl-CoA; Heptadecanoyl CoA; Stearoyl-CoA; Eicosanoyl-CoA; Acetyl-CoA; Propionyl-CoA; Butyryl-CoA; Pentanoyl-CoA; Heptanoyl-CoA; Octanoyl-CoA; Nonanoyl-CoA; Decanoyl-CoA (n-C10:0CoA); Undecanoyl-CoA; Lauroyl-CoA; Tetracosanoyl-CoA; Crotonoyl-CoA; Glutaconyl-CoA; trans-2-Hexenoyl-CoA; (2E)-Octenoyl-CoA; (2E)-Decenoyl-CoA; (2E)-Tetradecenoyl-CoA; 3Z-dodecenoyl-CoA; (2E)-Dodecenoyl-CoA; Isobutyryl-CoA; 2-Methylhexanoyl-CoA; Isovaleryl-CoA; Pristanoyl-CoA; Acetylglycine; N-Heptanoylglycine; N-Arachidonoylglycine; 2-Methylbutyryl-CoA; Acrylyl-CoA; (2E)-Hexadecenoyl-CoA; trans-Octadec-2-enoyl-CoA; Hexanoyl-CoA; Coenzyme A

Gene Ontology
Cellular component: endoplasmic reticulum; mitochondrion
Component: mitochondrion; organelle; membrane-bounded organelle; intracellular membrane-bounded organelle
Function: glycine n-acyltransferase activity; catalytic activity; n-acyltransferase activity; acyltransferase activity; transferase activity, transferring acyl groups other than amino-acyl groups; transferase activity, transferring acyl groups; transferase activity
Molecular function: glycine N-acyltransferase activity

References
PMID 15489334